Possible Homo sapiens genes, matched automatically to the figure's text: ATG7, ATG3, ATG10, SESN2, ATG12, ATG5, TSC2, TSC1, UVRAG, RHEB, ULK1, PTEN

Caption: Autophagy is initiated upon activation of the AMPK signaling pathway. AMPK can be activated by p53 and Sesn2 in response to cellular stress. AMPK then activates TSC1/2 to inhibit mTORC1. mTORC1 is further negatively regulated by PTEN to activate autophagy. ULK1 is activated by inhibition of mTORC1, direct phosphorylation by AMPK, or p53-mediated transcriptional upregulation. ULK1 then forms a complex which activates Beclin1. Beclin1, which binds to Bcl-2 in normal conditions, dissociates from Bcl-2 and binds to UVRAG. UVRAG, a p53 target gene, promotes the formation of the Beclin1 complex to initiate phagophore nucleation. Two ubiquitin-like conjugation systems facilitate the lipidation of LC3-I to form LC3-II, and elongation of the burgeoning phagophore. E1-like activating enzyme Atg7 leads to the activation of E2-like enzyme Atg3 (System 1) or Atg10 (System 2), subsequently the activation of the E3-link enzyme complex Atg5-Atg12 conjugate with Atg16, and subsequently the generation of LC3-II. LC3-II binds to an adaptor protein or autophagy receptor, such as p62, which in turn binds to cargo with modifications such as polyubiquitination. The autophagosome encloses the cargo and subsequently fuses with a lysosome to form an autolysosome. Adaptor and cargo are degraded at the autolysosome and the resulting molecules are recycled to the cytoplasm.
Paper: Autophagy in UV damage response. Ashley Sample, et al. Photochem Photobiol. ;93(4):943-955. PMC5466513, Figure 1
Pathway figure: Autophagy in UV damage response
